Organism: Homo sapiens
Source: PhosphoSitePlus regulatory sites

Modified sites with a known effect (2):
- S289 phosphorylation: SDENKENsFSADHVT | process: cell cycle regulation | note: required for centrosome integrity during mitosis | PMID 20615875
- S625 phosphorylation: RKQKKRHsFLESEAL | process: cytoskeletal reorganization | note: correct spindle formation during mitosis | PMID 17925329

Protein: MAP9 (microtubule associated protein 9)
Protein type: Cell cycle regulation
UniProt: Q49MG5
